An enzyme

[Reaction]
* L-phenylalanine + O2 + H2O = phenylacetaldehyde + CO2 + NH3 + H2O2

[Reactions in KEGG]
* L-Phenylalanine + Oxygen + H2O <=> Phenylacetaldehyde + CO2 + Ammonia + Hydrogen peroxide (R11918)

[Substrates]
* L-phenylalanine; O2; H2O

[Products]
* phenylacetaldehyde; CO2; NH3; H2O2

[Pathways]
* Phenylalanine metabolism (map00360)
* Metabolic pathways (map01100)

Name of this enzyme: phenylacetaldehyde synthase
EC 4.1.1.109
Class: Lyases > Carbon-carbon lyases > Carboxy-lyases
Systematic name: L-phenylalanine carboxy-lyase (oxidative-deaminating)
Also called: PAAS (gene name)

[Comment]
* A pyridoxal 5'-phosphate protein. The enzyme, isolated from the the plants Petunia hybrida and a Rosa hybrid, catalyses the production of phenylacetaldehyde directly from L-phenylalanine. The enzyme is specific for L-phenylalanine and does not accept other aromatic amino acids as substrates.

[Orthologs]
* phenylacetaldehyde synthase (PAAS, K22328)

[History]
* EC 4.1.1.109 created 2017

[References]
* Kaminaga Y et al. Plant phenylacetaldehyde synthase is a bifunctional homotetrameric enzyme that catalyzes phenylalanine decarboxylation and oxidation. J Biol Chem 281:23357-66 (2006) PMID:16766535
